A drug

Properties
- Formula: C21H24NO8S. Na
- Exact mass: 473.1120
- Mol weight: 473.47

Efficacy
- Antineoplastic, Polo-like kinase inhibitor

Targets
- PLK1
- phosphatidylinositol 3-kinases

Pathways of the targets
- Cell cycle (hsa04110)

The drug described above: Rigosertib sodium (JAN/USAN)
KEGG drug D10155

Classification
- Target-based classification of drugs > Protein kinases > Serine/threonine kinases > Other > PLK1

Comment
- Chemical structure group: DG01416

Cross-references
- CAS: 592542-60-4
- PubChem: 135626873
- LigandBox: D10155
